MNXR180040: RN03_c

Reaction: alpha-D-glucose (MNXM1105027) = C00293 (MNXM496867)
Not balanced or not checked.
Compounds:
- alpha-D-glucose (MNXM1105027; chebi:17925), C6H12O6, charge 0, SMILES OC[C@H]1O[C@H](O)[C@H](O)[C@@H](O)[C@@H]1O
- C00293 (MNXM496867; seedM:cpd29925)

The same reaction in each source database:
- ModelSEED rxn31735 (RN03_c): C00293 = alpha-D-Glucose
- ModelSEED rxn31736 (RN03_p): C00293 = alpha-D-Glucose
